Organism: Leuconostoc mesenteroides subsp. mesenteroides (strain ATCC 8293 / DSM 20343 / BCRC 11652 / CCM 1803 / JCM 6124 / NCDO 523 / NBRC 100496 / NCIMB 8023 / NCTC 12954 / NRRL B-1118 / 37Y)

Sub-pathway: D-fructose 6-phosphate from N-acetylneuraminate
Step 5 of 5: Glucosamine-6-phosphate deaminase, gene nagB (LEUM_0354), UniProt Q03Z95, EC 3.5.99.6
  alpha-D-glucosamine 6-phosphate + H2O = beta-D-fructose 6-phosphate + NH4(+) [RHEA:12172]
  Function: Catalyzes the reversible isomerization-deamination of glucosamine 6-phosphate (GlcN6P) to form fructose 6-phosphate (Fru6P) and ammonium ion.
  Evidence for the pathway: by sequence model

Pathway: N-acetylneuraminate degradation (amino-sugar metabolism) in Leuconostoc mesenteroides subsp. mesenteroides (strain ATCC 8293 / DSM 20343 / BCRC 11652 / CCM 1803 / JCM 6124 / NCDO 523 / NBRC 100496 / NCIMB 8023 / NCTC 12954 / NRRL B-1118 / 37Y).
